Amodiaquine Action Pathway (SMP0125853, PW127424)

Organism: Homo sapiens
Category: Drug Action

Description:
Amodiaquine, a 4-aminoquinoline similar to chloroquine in structure and activity, is an antimalarial drug. It has also been used as an anti-inflammatory agent. Amodiaquine is at least as effective as chloroquine, and is effective against some chloroquine-resistant strains, although resistance to amodiaquine has been reported. 4-Aminoquinolines depress cardiac muscle, impair cardiac conductivity, and produce vasodilatation with resultant hypotension. They depress respiration and cause diplopia, dizziness and nausea. The mechanism of action of Amodiaquine is not certain, but like other quinoline derivatives, it is thought to inhibit heme polymerase activity. This results in the accumulation of free heme, which is toxic to the parasite. The drug binds to the heme which prevents the parasite from converting it to a less toxic form. This complex is toxic and disrupts membrane function. This eventually causes parasite death.

Proteins:
Hemoglobin subunit alpha (HBA1, P69905); Hemoglobin subunit beta (HBB, P68871); V-type proton ATPase catalytic subunit A (ATP6V1A, P38606)

Genes in the diagram:
ABCC3, vapA

Compounds and other labels in the diagram:
Adenosine diphosphate; Adenosine triphosphate; Amino acids; Amodiaquine; Hydrogen Ion; L-amino acid; Phosphate; Protein; Water

References:
PMID 8876229, PMID 7618347, PMID 1567466, PMID 18508124, PMID 19006402, PMID 14659643, PMID 29126136, PMID 7448866, PMID 6244294, PMID 6452630, PMID 1019344, PMID 6254664, PMID 16175509